HSPBP1 (HSPA (heat shock 70kDa) binding protein, cytoplasmic cochaperone 1)
Signalling relations curated in SPIKE. Organism: Homo sapiens.

- Interacts with: HSPA1B (Y2H) [PMID 16713569]; HSPA8 (Y2H) [PMID 16169070]; MAP3K1 (IP) [PMID 14743216]; HSPA2 (Y2H) [PMID 16189514]; LRIF1 (Y2H) [PMID 16169070]